EC 3.2.1.39: glucan endo-1,3-beta-D-glucosidase (BRENDA) (part 2 of 9)
Reaction: hydrolysis of (1->3)-beta-D-glucosidic linkages in (1->3)-beta-D-glucans

Protein in Saccharomyces cerevisiae: studied in [Mrsa 1993, Hien 1983, Martin-Cuadrado 2008]; isoform Bgl2 [Basu 2008]
Natural substrates and products in Saccharomyces cerevisiae: cell wall glucan + H2O -> reducing sugar + ? (cell wall autolysis) [Hien 1983]; role as a regulator for the acid trehalase activity by association in the enzyme aggregate [Basu 2008]
Substrates and products in Saccharomyces cerevisiae: laminarin + H2O -> D-glucose + ? (major products are laminaribiose and laminaritriose) [Mrsa 1993]; laminarin + H2O -> D-glucose + ? (different product patterns for glucanases I, IIIB, IV and V) [Hien 1983]; periodate-oxidized laminarin + H2O -> ? [Hien 1983]; laminarin + H2O -> ? [Basu 2008]; laminarin + H2O -> laminaribiose + laminaritriose + laminaritetraose (product: main reaction products) [Martin-Cuadrado 2008]; laminaribiose and laminaritriose are no substrates, laminaritetraose is very inefficiently cleaved [Martin-Cuadrado 2008]
Inhibitors (-) in Saccharomyces cerevisiae: Laminarin (25% inhibition above 2.5 mg/ml for beta-glucanase IIIB) [Hien 1983]; Hg2+ (0.1 mM) [Martin-Cuadrado 2008]; Ca2+, Cu2+,Fe3+, Mg2+, permanganate, and N-Br-succinimide have no effect on enzymatic activity [Martin-Cuadrado 2008]
KM in Saccharomyces cerevisiae: 0.02 mM for Laminarin (beta-glucanase I) [Hien 1983]; 0.04 mM for Laminarin (beta-glucanase IIIB) [Hien 1983]; 0.21 mM for Laminarin (beta-glucanase V) [Hien 1983]
Specific activity in Saccharomyces cerevisiae: 0.47 µmol/min/mg [Mrsa 1993]; 0.5 µmol/min/mg (beta-glucanase IV) [Hien 1983]; 1.12 µmol/min/mg (beta-glucanase I) [Hien 1983]; 1.21 µmol/min/mg (beta-glucanase V) [Hien 1983]; 9.62 µmol/min/mg (beta-glucanase IIIB) [Hien 1983]; 3.5 µmol/min/mg (pH 4.5, 37°C) [Basu 2008]
Localisation in Saccharomyces cerevisiae: cell wall [Mrsa 1993]; cell wall (beta-glucanases I, IIIB, IV and V) [Hien 1983]; intracellular (beta-glucanases I, IIIB and V) [Hien 1983]
Source tissue in Saccharomyces cerevisiae: cell culture [Mrsa 1993]; cell culture (four different isoforms, beta-glucanases I, IIIB, IV and V) [Hien 1983]
Post-translational modification in Saccharomyces cerevisiae: glycoprotein (glycosylated Asn284) [Mrsa 1993]
Variants in Saccharomyces cerevisiae: an enzyme deletion strain shows decreased activity of acid trehalase [Basu 2008]; D518A (no activity) [Martin-Cuadrado 2008]; D526A (enzymatic activity is similar to that of the wild type protein) [Martin-Cuadrado 2008]; D545A (enzymatic activity is similar to that of the wild type protein) [Martin-Cuadrado 2008]; D570A (no activity) [Martin-Cuadrado 2008]; D588A (no activity) [Martin-Cuadrado 2008]; E609A (no activity) [Martin-Cuadrado 2008]; E613A (no activity) [Martin-Cuadrado 2008]
Subunits in Saccharomyces cerevisiae: x * 37000-41000, SDS-PAGE [Basu 2008]
Molecular weight in Saccharomyces cerevisiae: 33500 Da (calculation from DNA sequence) [Mrsa 1993]; 69200 Da (beta-glucanase V, native electrophoresis, gel filtration) [Hien 1983]; 190500 Da (beta-glucanase IIIB, native electrophoresis, gel filtration) [Hien 1983]; 218000 Da (beta-glucanase I, native electrophoresis, gel filtration) [Hien 1983]
pH optimum in Saccharomyces cerevisiae: 6.5 [Martin-Cuadrado 2008]
pH range in Saccharomyces cerevisiae: 4.5-6 [Mrsa 1993]; 5-6 (for beta-glucanases I, IIIB and V) [Hien 1983]; 5.5-8.5 [Martin-Cuadrado 2008]
Temperature optimum in Saccharomyces cerevisiae: 55 °C [Martin-Cuadrado 2008]
pH stability in Saccharomyces cerevisiae: 5.5 (activity decreases rapidly at pH lower 5.5) [Martin-Cuadrado 2008]
Stability in Saccharomyces cerevisiae: beta-glucanase IV highly unstable [Hien 1983]
Storage in Saccharomyces cerevisiae: 37°C, 1 h, no loss of activity [Martin-Cuadrado 2008]
Cloning in Saccharomyces cerevisiae: expression in yeast [Mrsa 1993]
Purification in Saccharomyces cerevisiae: to homogeneity [Mrsa 1993]; to homogeneity, separation of four different beta-1,3-glucanases [Hien 1983]; isoform Bgl2 copurifies with acid trehalase [Basu 2008]
Names used in Saccharomyces cerevisiae: endo-beta-1,3-glucanase [Mrsa 1993, Martin-Cuadrado 2008]; Bgl2 (isoform) [Basu 2008]; Eng2 protein [Martin-Cuadrado 2008]

Protein in Aspergillus fumigatus: studied in [Fontaine 1997]; member of glycosyl hydrolase family 16 [Hartl 2011]; Q9UVV0 [Mouyna 2016]
Natural substrates and products in Aspergillus fumigatus: alkali soluble 1,3-beta-glucan + H2O -> reducing sugar + ? (produced by solubilised 1,3-beta-glucan synthase complex of A. fumigatus) [Fontaine 1997]; cell wall glucan + H2O -> reducing sugar + ? (putative role during cell wall morphogenesis) [Fontaine 1997]
Substrates and products in Aspergillus fumigatus: 3-O-beta-D-Glc-D-Glc-D-Glc-D-Glc + H2O -> ? (low activity) [Fontaine 1997]; 3-O-beta-D-Glc-D-Glc-D-Glc-D-Glc + H2O -> ? (laminaritetraose) [Fontaine 1997]; curdlan + H2O -> ? (insoluble reduced 1,3-beta-glucan) [Fontaine 1997]; laminarin + H2O -> D-glucose + ? (soluble reduced 1,3-beta-glucan, release of reducing 1,3-beta-oligosaccharides of variable size, presence of a single 1,6-beta branched glucose every three glucose units of a linear 1,3-beta-glucan chain prevents hydrolysis) [Fontaine 1997]; reduced laminarioligosaccharides + H2O -> laminaribiose + laminaritriose + laminaritetraose + laminaripentaose (velocity of catalytic reaction increases with the number of 1,3-beta-glucosidic bonds, preferentially cleaves between the glucose residues at positions 2 and 3 from the reducing end) [Fontaine 1997]; carboxymethyl curdlan-Remazol Brilliant Blue + H2O -> ? [Hartl 2011]; curdlan + H2O -> ? [Hartl 2011]; laminarin + H2O -> ? [Hartl 2011]; laminaritetraose + H2O -> ? (smallest substrate accepted) [Hartl 2011]; lichenan + H2O -> ? [Hartl 2011]; enzyme preferentially acts on soluble beta-1,3-glucans. Additional transferase activity for oligosaccharides of a low degree of polymerization [Hartl 2011]; reduced laminarihexaose + H2O -> ? [Hartl 2011]; reduced laminarioligosaccharide + H2O -> ? (19 glucose units) [Hartl 2011]
Inhibitors (-) in Aspergillus fumigatus: Hg2+ (inhibition at 0.4 mM) [Fontaine 1997]
KM in Aspergillus fumigatus: for reduced curdlan (value in mg/ml: 1.18) [Fontaine 1997]; for reduced laminarin (value in mg/ml: 0.3) [Fontaine 1997]; for reduced laminarioctaose (value in mg/ml: 0.3) [Fontaine 1997]; for reduced laminaripentaose (value in mg/ml: 0.3) [Fontaine 1997]; for reduced lamanrihexaose (value in mg/ml: 0.2) [Fontaine 1997]; KM value for carboxymethyl curdlan-Remazol Brilliant Blue 0.8 mg/ml, pH 6.2, 37°C [Hartl 2011]
Specific activity in Aspergillus fumigatus: 0.18 µmol/min/mg (substrate curdlan, pH 6.2, 37°C) [Hartl 2011]; 0.23 µmol/min/mg (substrate lichenan, pH 6.2, 37°C) [Hartl 2011]; 0.71 µmol/min/mg (substrate laminarin, pH 6.2, 37°C) [Hartl 2011]; 0.86 µmol/min/mg (substrate laminarioligosaccharide, pH 6.2, 37°C) [Hartl 2011]; 1.16 µmol/min/mg (substrate laminarihexaose, pH 6.2, 37°C) [Hartl 2011]
Function in Aspergillus fumigatus: physiological function (growth of a deletion strain in various media in solid and liquid cultures at different temperatures does not show a growth phenotype) [Hartl 2011]; physiological function (a mutant lacking the activities of GH81 enzyme Eng1 and the activities of GH16 isoforms Eng2 to Eng5 shows conidial defects, with linear chains of conidia unable to separate while the germination rate is not affected. The mutant shows a about 51% decrease in the endo-beta-(1,3)-glucanase activity in in dormant conidia, about 74% in swollen morphotype and about 32% in germinating conidia) [Mouyna 2016]
Localisation in Aspergillus fumigatus: cell wall [Fontaine 1997]
Source tissue in Aspergillus fumigatus: fruit body (of Neosartorya fumigata) [Hartl 2011]; conidium (high expression in dormant conidia) [Mouyna 2016]
Post-translational modification in Aspergillus fumigatus: glycoprotein (glycosylated with mannose residues, only O-linked) [Fontaine 1997]; glycoprotein (sequence analysis reveals two potential N-glycosylation sites at positions N200GSS and N453GTS) [Hartl 2011]; phosphoprotein (sequence analysis reveals a GPI modification site at position LSN630GA) [Hartl 2011]; proteolytic modification (sequence analysis reveals a signal peptide cleavage site at position VSA21-T22A) [Hartl 2011]
Subunits in Aspergillus fumigatus: monomer (1 * 74000, SDS-PAGE, gel filtration) [Fontaine 1997]; x * 65993, calculated, x * 150000, SDS-PAGE of recombinant protein, due to hyperglycosylation [Hartl 2011]
Molecular weight in Aspergillus fumigatus: 74000 Da (SDS-PAGE, gel filtration) [Fontaine 1997]; 65993 Da (x * 65993, calculated, x * 150000, SDS-PAGE of recombinant protein, due to hyperglycosylation) [Hartl 2011]; 150000 Da (x * 65993, calculated, x * 150000, SDS-PAGE of recombinant protein, due to hyperglycosylation) [Hartl 2011]
pH optimum in Aspergillus fumigatus: 7 [Fontaine 1997]; 5-6.5 (wide) [Hartl 2011]
Temperature optimum in Aspergillus fumigatus: 60 °C [Fontaine 1997]; 24-40 °C (wide) [Hartl 2011]
pH stability in Aspergillus fumigatus: 8-10 (stable within) [Fontaine 1997]
Thermal stability in Aspergillus fumigatus: 55 °C (stable up to, activity lost at 70°C) [Fontaine 1997]
Cloning in Aspergillus fumigatus: expression in Pichia pastoris [Hartl 2011]
Purification in Aspergillus fumigatus: to homogeneity, 4step chroamtography [Fontaine 1997]
Names used in Aspergillus fumigatus: Eng2 [Hartl 2011]; eng1 [Mouyna 2016]; Engl1 [Mouyna 2016]

Protein in Bacillus tequilensis: studied in [Niu 2017]; A0A1W6AKT2 [Niu 2018]
Substrates and products in Bacillus tequilensis: barley beta-glucan + H2O -> ? [Niu 2017, Niu 2018]
Metals and ions in Bacillus tequilensis: not influenced by K+, Na+, or NH4+ [Niu 2017]; Mg2+ (193.9% activity at 1 mM) [Niu 2018]; Mn2+ (121.6% activity at 1 mM) [Niu 2018]
Inhibitors (-) in Bacillus tequilensis: 2-mercaptoethanol (41% residual activity at 10 mM) [Niu 2017]; Ca2+ (84% residual activity at 10 mM) [Niu 2017]; Co2+ (94% residual activity at 10 mM) [Niu 2017]; Cu2+ (86% residual activity at 10 mM) [Niu 2017]; dithiothreitol (35% residual activity at 10 mM) [Niu 2017]; EDTA (31% residual activity at 10 mM) [Niu 2017]; Fe2+ (8.4% residual activity at 10 mM) [Niu 2017]; Fe3+ (6.5% residual activity at 10 mM) [Niu 2017]; Li+ (51% residual activity at 10 mM) [Niu 2017]; Mg2+ (50% residual activity at 10 mM) [Niu 2017]; Mn2+ (55% residual activity at 10 mM) [Niu 2017]; Zn2+ (35% residual activity at 10 mM) [Niu 2017]; 2-mercaptoethanol (33.7% residual activity at 10 mM) [Niu 2018]; Ca2+ (86.7% residual activity at 10 mM) [Niu 2018]; Co2+ (80.8% residual activity at 1 mM) [Niu 2018]; dithiothreitol (29.6% residual activity at 10 mM) [Niu 2018]; EDTA (13.2% residual activity at 10 mM) [Niu 2018]; Fe2+ (5.9% residual activity at 10 mM) [Niu 2018]; Fe3+ (10.1% residual activity at 10 mM) [Niu 2018]; Li+ (51.3% residual activity at 10 mM) [Niu 2018]; Mg2+ (61.3% residual activity at 10 mM) [Niu 2018]; Mn2+ (68.1% residual activity at 10 mM) [Niu 2018]; not influenced by K+, Na+, or NH4+ [Niu 2018]; Zn2+ (41.7% residual activity at 10 mM) [Niu 2018]
KM in Bacillus tequilensis: 0.27 mM for Barley beta-glucan (mutant enzyme K20S/N31C/S40E/S43E/E46P/P102C/K117S/N125C/K165S/T187C/H205P, at pH 6.5 and 40°C) [Niu 2017]; 0.3 mM for Barley beta-glucan (wild type enzyme, at pH 6.5 and 40°C) [Niu 2017]; 0.272 mM for Barley beta-glucan (wild type enzyme, at pH 6.5 and 40°C) [Niu 2018]
kcat in Bacillus tequilensis: 137 s-1 for Barley beta-glucan (wild type enzyme, at pH 6.5 and 40°C) [Niu 2017]; 189 s-1 for Barley beta-glucan (mutant enzyme K20S/N31C/S40E/S43E/E46P/P102C/K117S/N125C/K165S/T187C/H205P, at pH 6.5 and 40°C) [Niu 2017]; 188.9 s-1 for Barley beta-glucan (wild type enzyme, at pH 6.5 and 40°C) [Niu 2018]
kcat/KM in Bacillus tequilensis: 462 mM-1 s-1 for Barley beta-glucan (wild type enzyme, at pH 6.5 and 40°C) [Niu 2017]; 691 mM-1 s-1 for Barley beta-glucan (mutant enzyme K20S/N31C/S40E/S43E/E46P/P102C/K117S/N125C/K165S/T187C/H205P, at pH 6.5 and 40°C) [Niu 2017]; 694.5 mM-1 s-1 for Barley beta-glucan (wild type enzyme, at pH 6.5 and 40°C) [Niu 2018]
Variants in Bacillus tequilensis: K20S/N31C/S40E/S43E/E46P/P102C/K117S/N125C/K165S/T187C/H205P (the mutant shows 63% increased catalytic activity and stability compared to the wild type enzyme. Half-life values at 60°C and 70°C are 152 and 99 min, respectively) [Niu 2017]; K20S/N31C/S40E/S43E/E46P/P102C/K117S/N125C/K165S/T187C/H205P (the mutant shows increased catalytic activity and stability compared to the wild type enzyme) [Niu 2018]
Subunits in Bacillus tequilensis: x * 24000, SDS-PAGE [Niu 2018]
pH optimum in Bacillus tequilensis: 6 [Niu 2018]
Temperature optimum in Bacillus tequilensis: 45 °C [Niu 2017]; 70 °C [Niu 2018]
Temperature range in Bacillus tequilensis: 35-55 °C (more than 70% activity between 35 and 55°C) [Niu 2017, Niu 2018]
pH stability in Bacillus tequilensis: 4.5-5.5 (there are 78.1% and 89.7% activities left after 1 h incubation at pH 4.5 and pH 5.5, respectively) [Niu 2018]
Thermal stability in Bacillus tequilensis: 60-70 °C (half-life values at 60°C and 70°C are 32.5 and 11 min, respectively. The enzyme is almost fully inactivated after incubation at 60°C for 140 min) [Niu 2017]; 60-70 °C (half-life values of the enzyme at 60°C and 70°C are 153.2 min and 99.6 min, respectively) [Niu 2018]
Cloning in Bacillus tequilensis: expressed in Escherichia coli BL21(DE3) cells [Niu 2017]; expressed in Bacillus subtilis WB600 cells [Niu 2018]
Purification in Bacillus tequilensis: Ni-NTA column chromatography [Niu 2017]; Q-Sepharose column chromatography [Niu 2018]
Names used in Bacillus tequilensis: Bgl [Niu 2017, Niu 2018]; endo-beta-1,3-glucanase [Niu 2017, Niu 2018]

Protein in Trichoderma harzianum: enzyme synthesis induced by growing on chitin-containing medium [Noronha 1996]; enzyme synthesis repressed by glucose, induced by fungal cell wall polymers or autoclaved mycelia from fungi [De La Cruz 1995]; Rifai T24 [El-Katatny 2001]; studied in [El-Katatny 2004]
Natural substrates and products in Trichoderma harzianum: cell wall glucan + H2O -> reducing sugar + ? (from different fungi, containing beta-1,3-, beta-1,4 and/or beta-1,6-linkages) [Noronha 1996]; cell wall glucan + H2O -> reducing sugar + ? (from yeast and different fungi, slight activity, involvement in mycoparasitism) [De La Cruz 1995]
Substrates and products in Trichoderma harzianum: beta-glucan + H2O -> ? (beta-1,3- and beta-1,4-linkages) [Noronha 1996]; laminarin + H2O -> D-glucose + ? (only active against glucans containing beta-1,3-linkages) [Noronha 1996]; beta-glucan + H2O -> ? (from yeast) [De La Cruz 1995]; laminarin + H2O -> D-glucose + ? (specifically hydrolyzes beta-1,3-bonds, final products are glucose, laminaribiose and laminaritetraose) [De La Cruz 1995]; pachyman + H2O -> ? [De La Cruz 1995]; periodate-oxidized laminarin + H2O -> ? [De La Cruz 1995]; pustulan + H2O -> ? (beta-1,6-glucan, low activity) [De La Cruz 1995]; laminarin + H2O -> ? [El-Katatny 2001]; specifically cleaves beta-1,3-linkages in polysaccharides [El-Katatny 2001]
Metals and ions in Trichoderma harzianum: Ca2+ (slight activation at 2 mM) [Noronha 1996]; Zn2+ (slight activation at 2 mM) [Noronha 1996]
Inhibitors (-) in Trichoderma harzianum: Cu2+ (21% inhibition at 2 mM) [Noronha 1996]; Hg2+ (strong inhibition at 2 mM) [Noronha 1996]; SDS (43% inhibition at 2 mM) [Noronha 1996]; Hg2+ (5 mM, 93% inhibition) [El-Katatny 2001]; not inhibitory: glucono-delta-lactone [El-Katatny 2001, El-Katatny 2004]
KM in Trichoderma harzianum: for Laminarin (value in mg/ml) [Noronha 1996, De La Cruz 1995]; for Laminarin (1.18) [Noronha 1996]; for Laminarin (3.3) [De La Cruz 1995]
Specific activity in Trichoderma harzianum: 711 µmol/min/mg [Noronha 1996]; 40 µmol/min/mg [De La Cruz 1995]
Localisation in Trichoderma harzianum: extracellular [Noronha 1996, De La Cruz 1995, El-Katatny 2001]
Source tissue in Trichoderma harzianum: culture filtrate [Noronha 1996, De La Cruz 1995]; culture fluid [El-Katatny 2004]
Molecular weight in Trichoderma harzianum: 36000 Da (SDS-PAGE) [Noronha 1996]; 66000 Da (SDS-PAGE) [De La Cruz 1995]; 74000 Da (gel filtration) [El-Katatny 2001]; 74000 Da (PAGE) [El-Katatny 2004]
pH optimum in Trichoderma harzianum: 4.4 [Noronha 1996]; 4.5 [El-Katatny 2001]
Temperature optimum in Trichoderma harzianum: 45 °C [Noronha 1996]; 40 °C [De La Cruz 1995]; 60 °C [El-Katatny 2001]
pI in Trichoderma harzianum: 6 (isoelectric focusing) [El-Katatny 2001]; 6.2 (isoelectric focusing) [El-Katatny 2004]
pH stability in Trichoderma harzianum: 2.6 (60% remaining activity) [Noronha 1996]; 6.2 (60% remaining activity) [Noronha 1996]
Thermal stability in Trichoderma harzianum: 45 °C (stable for 90 min) [Noronha 1996]; 50 °C (50% activity) [Noronha 1996]; 55 °C (inactivation temperature) [De La Cruz 1995]; 40 °C (half-life more than 24 h) [El-Katatny 2001]; 50 °C (half-life 38 min) [El-Katatny 2001]; 60 °C (half-life 20 min) [El-Katatny 2001]
Cloning in Trichoderma harzianum: cDNA for sequence analysis [De La Cruz 1995]
Purification in Trichoderma harzianum: to homogeneity, 2step chromatography [Noronha 1996, De La Cruz 1995]
Application in Trichoderma harzianum: biotechnology (enzyme inhibits growth of phytopathogen Scerotium rolfsii with 50% effective dose value of 0.0027 mg/ml) [El-Katatny 2001]
Names used in Trichoderma harzianum: endo-beta-1,3-glucanase [Noronha 1996, De La Cruz 1995]

Protein in Schizosaccharomyces pombe: studied in [Reichelt 1981, Martin-Cuadrado 2008]; several strains, overview [Encinar del Dedo 2009]
Natural substrates and products in Schizosaccharomyces pombe: cell wall glucan + H2O -> reducing sugar + ? (involved in modification and limited degradation of the cell wall during cell life cycle) [Reichelt 1981]; cell wall glucan + H2O -> reducing sugar + ? (cell wall autolysis) [Reichelt 1981]; beta-glucan + H2O -> ? [Encinar del Dedo 2009]; laminarin + H2O -> ? [Encinar del Dedo 2009]
Substrates and products in Schizosaccharomyces pombe: laminarin + H2O -> D-glucose + ? (specifically hydrolyzes (1-3)-beta-glycosidic linkages, predominant products are laminaribiose and laminaritriose, minor amounts of glucose and higher oligosaccharides) [Reichelt 1981]; laminarin + H2O -> laminaribiose + laminaritriose + laminaritetraose (product: main reaction products) [Martin-Cuadrado 2008]; laminaribiose and laminaritriose are no substrates, laminaritetraose is very inefficiently cleaved [Martin-Cuadrado 2008]
Activators (+) in Schizosaccharomyces pombe: Trypsin (stimulation of release from cell walls) [Reichelt 1981]
Inhibitors (-) in Schizosaccharomyces pombe: Laminarin (slight inhibition above 1 mg/ml for glucanase I, above 0.5 mg/ml inhibitory for glucanase II) [Reichelt 1981]; Hg2+ (0.1 mM) [Martin-Cuadrado 2008]; Ca2+, Cu2+, Fe3+, Mg2+, permanganate, and N-Br-succinimide have no effect on enzymatic activity [Martin-Cuadrado 2008]
KM in Schizosaccharomyces pombe: for Laminarin (value in mg/ml) [Reichelt 1981]; for Laminarin (0.15 , glucanase I) [Reichelt 1981]; for Laminarin (0.69 glucanase II) [Reichelt 1981]
Specific activity in Schizosaccharomyces pombe: 1.89 µmol/min/mg (for glucanase I) [Reichelt 1981]; 5.89 µmol/min/mg (for glucanase II) [Reichelt 1981]
Function in Schizosaccharomyces pombe: physiological function (When Schizosaccharomyces pombe diploid cells undergo meiosis, they differentiate into asci containing four haploid ascospores that are highly resistant to environmental stress. beta-Glucanase Eng2 and endo-alpha-1,3-glucanase Agn2 are required for ascus wall endolysis after sporulation in Schizosaccharomyces pombe) [Encinar del Dedo 2009]
Localisation in Schizosaccharomyces pombe: cell wall (two different forms, only present in conjugating and sporulating cells, not present in vegetative cells) [Reichelt 1981]; cytosol (Eng2 lacks a signal peptide for entry into the secretory pathway and therefore localizes intracellularly to the cytosol of the diploid cell) [Encinar del Dedo 2009]
Source tissue in Schizosaccharomyces pombe: cell culture (enzyme activation due to factors produced during conjugation and sporulation) [Reichelt 1981]; cell culture (Eng2 is present during the mitotic cycle, and accumulates after meiosis II, expression of eng2+ is required for the efficient release of ascospores, expression of eng2+ is highly upregulated during the sporulation process, and the product is mainly involved in spore morphogenesis) [Encinar del Dedo 2009]
Variants in Schizosaccharomyces pombe: a point mutation, that destroys the catalytic activity of the protein, results in a phenotype similar to that of the mutant strain with gene eng2 placed under the control of a repressible promoter. Exogenous addition of purified Eng2 releases the ascospores from asci generated by the eng2+-deficient mutant [Encinar del Dedo 2009]
Subunits in Schizosaccharomyces pombe: dimer (1 * 78500, 1 * 82000, glucanase II, SDS-PAGE) [Reichelt 1981]; monomer (1 * 75000, glucanase I, SDS-PAGE, gel filtration) [Reichelt 1981]
Molecular weight in Schizosaccharomyces pombe: 75000 Da (SDS-PAGE, gel filtration, glucanase II) [Reichelt 1981]; 78500 Da (1 * 78500, 1 * 82000, glucanase II, SDS-PAGE) [Reichelt 1981]; 82000 Da (1 * 78500, 1 * 82000, glucanase II, SDS-PAGE) [Reichelt 1981]; 160500 Da (SDS-PAGE, gel filtration, glucanase I) [Reichelt 1981]
pH optimum in Schizosaccharomyces pombe: 5 (both forms, glucanase I and glucanase II) [Reichelt 1981]; 6 [Martin-Cuadrado 2008]; 5.5 (assay at) [Encinar del Dedo 2009]
pH range in Schizosaccharomyces pombe: 4.5-7 [Martin-Cuadrado 2008]
Temperature optimum in Schizosaccharomyces pombe: 30 °C (both glucanases I and II) [Reichelt 1981]; 50-55 °C [Martin-Cuadrado 2008]; 37 °C (assay at) [Encinar del Dedo 2009]
pH stability in Schizosaccharomyces pombe: 4.5 (activity decreases rapidly at pH lower 4.5) [Martin-Cuadrado 2008]
Cloning in Schizosaccharomyces pombe: placing of gene eng2+ under the control of a repressible promoter [Encinar del Dedo 2009]
Purification in Schizosaccharomyces pombe: to homogeneity, 3step chromatography for glucanase I, 4step chromatography for glucanase II [Reichelt 1981]; CM-Sepharose Fast Flow column chromatography [Martin-Cuadrado 2008]
Names used in Schizosaccharomyces pombe: endo-(1-3)-beta-glucanase (two different forms, glucanase I and glucanase II) [Reichelt 1981]; endo-beta-1,3-glucanase [Martin-Cuadrado 2008]; Eng2 protein [Martin-Cuadrado 2008]; beta-glucanase [Encinar del Dedo 2009]; Eng2 [Encinar del Dedo 2009]; the enzyme belongs to the glycosyl hydrolase family 81, GH81 [Encinar del Dedo 2009]

Protein in Hordeum vulgare: barley [Burton 1998, Hrmova 1993, Hoj 1988, Hrmova 2002]; Q02126 (L. cv. Clipper) [Saheed 2009]
Natural substrates and products in Hordeum vulgare: callose + H2O -> ? [Saheed 2009]
Substrates and products in Hordeum vulgare: laminarin + H2O -> D-glucose + ? (functional opportunities to inhibit the advance of pathogenic fungi) [Burton 1998]; beta-glucan + H2O -> ? (low activity) [Hrmova 1993]; beta-glucan + H2O -> ? (from yeast) [Hrmova 1993]; laminarin + H2O -> D-glucose + ? (highest rates from Laminaria digitata, major products are laminaribiose and laminaritriose for isoforms GII and GIII, GI yields predominantly (1-3)-beta-D-oligoglucosides greater than 4 units) [Hrmova 1993]; O-carboxymethyl-(1,3:1,6)-beta-D-glucan + H2O -> ? (from yeast, low activity) [Hrmova 1993]; laminarin + H2O -> D-glucose + ? (major products are glucose, laminaribiose, laminaritriose, laminaritetraose and higher liminarioligosaccharides) [Hoj 1988]; alpha-laminaribiosyl fluoride + H2O -> ? [Hrmova 2002]; laminarin + H2O -> ? [Hrmova 2002]
Activators (+) in Hordeum vulgare: enzyme is upregulated in Russian wheat aphid-infested tissue [Saheed 2009]
KM in Hordeum vulgare: 0.17 mM for Laminarin (isoform GI) [Hrmova 1993]; 0.18 mM for Laminarin (isoform GIII) [Hrmova 1993]; 0.21 mM for Laminarin (isoform GII) [Hrmova 1993]; 0.32 mM for Laminarin [Hoj 1988]; 9.7 mM for alpha-laminaribiosyl fluoride (pH 6.2, 30°C, mutant E231G) [Hrmova 2002]; 19.8 mM for alpha-laminaribiosyl fluoride (pH 6.2, 30°C, mutant E231S) [Hrmova 2002]; 25.9 mM for alpha-laminaribiosyl fluoride (pH 6.2, 30°C, mutant E231A) [Hrmova 2002]
Specific activity in Hordeum vulgare: 40.5 µmol/min/mg (isoform GIII) [Hrmova 1993]; 240.5 µmol/min/mg (isoform GII) [Hrmova 1993]; 281.5 µmol/min/mg (isoform GI) [Hrmova 1993]; 220 µmol/min/mg (pH 6.2, 30°C) [Hrmova 2002]
Localisation in Hordeum vulgare: cytosol [Burton 1998]
Source tissue in Hordeum vulgare: leaf [Burton 1998, Hrmova 1993, Saheed 2009]; seed (germinating grain) [Hoj 1988]
Post-translational modification in Hordeum vulgare: glycoprotein (isoform GIII, 12-17% carbohydrate content, w/w) [Hrmova 1993]
Variants in Hordeum vulgare: E231A (no enzymic activity with laminarin, in presence of sodium formate, recovery of 75% of activitiy compared to wild type, with substrate alpha-laminaribiosyl fluoride, polymerization to insoluble, crystalline (1,3)-beta-D-glucans) [Hrmova 2002]; E231G (no enzymic activity with laminarin, in presence of sodium formate, recovery of 75% of activitiy compared to wild type, with substrate alpha-laminaribiosyl fluoride, polymerization to insoluble, crystalline (1,3)-beta-D-glucans) [Hrmova 2002]; E231S (no enzymic activity with laminarin, with substrate alpha-laminaribiosyl fluoride, polymerization to insoluble, crystalline (1,3)-beta-D-glucans) [Hrmova 2002]
Subunits in Hordeum vulgare: x * 33000, SDS-PAGE [Hrmova 2002]
Molecular weight in Hordeum vulgare: 32000 Da (isoforms GI, GII and GIII, SDS-PAGE) [Hrmova 1993]; 32000 Da [Hoj 1988]; 33000 Da (x * 33000, SDS-PAGE) [Hrmova 2002]
pH optimum in Hordeum vulgare: 4.8 (isoforms GI, GII and GIII) [Hrmova 1993]; 5.6 [Hoj 1988]; 4.8 (wild-type) [Hrmova 2002]
pH range in Hordeum vulgare: 6-10 (broad, mutant E231G) [Hrmova 2002]
pH stability in Hordeum vulgare: 5 (below less activity for isoform GI than for GII or GIII) [Hrmova 1993]; 6 (isoforms GI and GII retain 17-27% activity, GIII retaines 66% activity) [Hrmova 1993]
Storage in Hordeum vulgare: 4°C, 50 mM sodium phosphate, pH 7.8, 300 mM NaCl, stable for several weeks [Hrmova 2002]
Purification in Hordeum vulgare: to homogeneity, 4-5step chromatography [Hrmova 1993]; to homogeneity, 3step chromatography [Hoj 1988]
Names used in Hordeum vulgare: (1-3)-beta-glucanase GI [Burton 1998]; (1-3)-beta-D-glucanase (three isoforms, GI, GII and GIII) [Hrmova 1993]; beta-1,3-glucanase [Saheed 2009]

References:
[Burton 1998] Burton, R.A.; Qi, Z.; Roulin, S.; Fincher, G.B. Gene structure and a possible cytoplasmatic location for (1-3)-beta-glucanase isoenzyme GI from barley (Hordeum vulgare) (1998), Plant Sci., 135, 39-47.
[Fontaine 1997] Fontaine, T.; Hartland, R.P.; Beauvais, A.; Diaquin, M.; Latge, J.P. Purification and characterization of an endo-1,3-beta-glucanase from Aspergillus fumigatus (1997), Eur. J. Biochem., 243, 315-321.
[Noronha 1996] Noronha, E.F.; Ulhoa, C.J. Purification and characterization of an endo-beta-1,3-glucanase from Trichoderma harzianum (1996), Can. J. Microbiol., 42, 1039-1044.
[De La Cruz 1995] De La Cruz, J.; Pinto-Toro, J.; Benitez, T.; LLobell, A.; Romero, L.C. A novel endo-beta-1,3-glucanase, BGN13.1, involved in the mycoparasitism of Trichoderma harzianum (1995), J. Bacteriol., 177, 6937-6945.
[Hrmova 1993] Hrmova, M.; Fincher, G.B. Purification and properties of three (1-3)-beta-D-glucanase isoenzymes from young leaves of barley (Hordeum vulgare) (1993), Biochem. J., 289, 453-461.
[Mrsa 1993] Mrsa, V.; Klebl, F.; Tanner, W. Purification and characterization of the Saccharomyces cerevisiae BGL2 gene product, a cell wall endo-beta-1,3-glucanase (1993), J. Bacteriol., 175, 2102-2106.
[Hoj 1988] Hoj, P.B.; Slade, A.M.; Wettenhall, R.E.H.; Fincher, G.B. Isolation and characterization of a (1-3)-beta-glucan endohydrolase from germinating barley (Hordeum vulgare): amino acid sequence similarity with barley (1,3-1,4)-beta-glucanases (1988), FEBS Lett., 230, 67-71.
[Hien 1983] Hien, N.H.; Fleet, G.H. Separation and characterization of six (1-3)-beta-glucanases from Saccharomyces cerevisiae (1983), J. Bacteriol., 156, 1204-1213.
[Reichelt 1981] Reichelt, B.Y.; Fleet, G.H. Isolation, properties, function, and regulation of endo-(1-3)-beta-glucanases in Schizosaccharomyces pombe (1981), J. Bacteriol., 147, 1085-1094.
[El-Katatny 2001] El-Katatny, M.H.; Gudelj, M.; Robra, K.H.; Elnaghy, M.A.; Gubitz, G.M. Characterization of a chitinase and an endo-beta-1,3-glucanase from Trichoderma harzianum Rifai T24 involved in control of the phytopathogen Sclerotium rolfsii (2001), Appl. Microbiol. Biotechnol., 56, 137-143.
[Hrmova 2002] Hrmova, M.; Imai, T.; Rutten, S.J.; Fairweather, J.K.; Pelosi, L.; Bulone, V.; Driguez, H.; Fincher, G.B. Mutated barley (1,3)-beta-D-glucan endohydrolases synthesize crystalline (1,3)-beta-D-glucans (2002), J. Biol. Chem., 277, 30102-30111.
[El-Katatny 2004] El-Katatny, M.S. Purification of chitinase and endo-beta-1,3-glucanase from Trichoderma harzianum (2004), New Egypt. J. Microbiol., 8, 167-181.
[Basu 2008] Basu, A.; Chaudhuri, P.; Malakar, D.; Ghosh, A.K. Co-purification of glucanase with acid trehalase-invertase aggregate in Saccharomyces cerevisiae (2008), Biotechnol. Lett., 30, 299-304.
[Martin-Cuadrado 2008] Martin-Cuadrado, A.B.; Fontaine, T.; Esteban, P.F.; del Dedo, J.E.; de Medina-Redondo, M.; del Rey, F.; Latge, J.P.; de Aldana, C.R. Characterization of the endo-beta-1,3-glucanase activity of S. cerevisiae Eng2 and other members of the GH81 family (2008), Fungal Genet. Biol., 45, 542-553.
[Saheed 2009] Saheed, S.A.; Cierlik, I.; Larsson, K.A.; Delp, G.; Bradley, G.; Jonsson, L.M.; Botha, C.E. Stronger induction of callose deposition in barley by Russian wheat aphid than bird cherry-oat aphid is not associated with differences in callose synthase or beta-1,3-glucanase transcript abundance (2009), Physiol. Plant., 135, 150-161.
[Encinar del Dedo 2009] Encinar del Dedo, J.; Duenas, E.; Arnaiz, Y.; del Rey, F.; Vazquez de Aldana, C.R. beta-glucanase Eng2 is required for ascus wall endolysis after sporulation in the fission yeast Schizosaccharomyces pombe (2009), Eukaryot. Cell, 8, 1278-1286.
[Hartl 2011] Hartl, L.; Gastebois, A.; Aimanianda, V.; Latge, J.P. Characterization of the GPI-anchored endo beta-1,3-glucanase Eng2 of Aspergillus fumigatus (2011), Fungal Genet. Biol., 48, 185-191.
[Mouyna 2016] Mouyna, I.; Aimanianda, V.; Hartl, L.; Prevost, M.C.; Sismeiro, O.; Dillies, M.A.; Jagla, B.; Legendre, R.; Coppee, J.Y.; Latge, J.P. GH16 and GH81 family beta-(1,3)-glucanases in Aspergillus fumigatus are essential for conidial cell wall morphogenesis (2016), Cell. Microbiol., 18, 1285-1293.
[Niu 2017] Niu, C.; Zhu, L.; Hill, A.; Alex Speers, R.; Li, Q. Construction of a highly thermostable 1,3-1,4-beta-glucanase by combinational mutagenesis and its potential application in the brewing industry (2017), Biotechnol. Lett., 39, 113-122 .
[Niu 2018] Niu, C.; Liu, C.; Li, Y.; Zheng, F.; Wang, J.; Li, Q. Production of a thermostable 1,3-1,4-beta-glucanase mutant in Bacillus subtilis WB600 at a high fermentation capacity and its potential application in the brewing industry (2018), Int. J. Biol. Macromol., 107, 28-34 .